Reaction: aldehydo-D-glucose + Protein N-phosphohistidine = D-glucose 6-phosphate + 2 H(+) + Protein histidine
Mass and charge balanced.
Compounds:
- aldehydo-D-glucose (MNXM1364062; chebi:42758), C6H12O6, charge 0, SMILES O=C[C@H](O)[C@@H](O)[C@H](O)[C@H](O)CO
- Protein N-phosphohistidine (MNXM730390; sabiorkM:1370), C7H9N4O5P*2, charge 0, SMILES [*]NC(=O)C(CC1=CN=CN1P(=O)(O)O)NC([*])=O
- D-glucose 6-phosphate (MNXM1364111; chebi:61548), C6H11O9P, charge -2, SMILES O=P([O-])([O-])OC[C@H]1OC(O)[C@H](O)[C@@H](O)[C@@H]1O
- H(+) (MNXM1; mnx:PROTON), H, charge 1, SMILES [H+]
- Protein histidine (MNXM3704; keggC:C00615), C7H8N4O2*2, charge 0, SMILES [*]NC(=O)[C@H](CC1=CNC=N1)NC([*])=O

The same reaction in each source database:
- SABIO-RK: Protein N-phosphohistidine + Glucose = Protein histidine + Glucose 6-phosphate

Names: protein-N(pi)-phosphohistidine--D-glucose phosphotransferase
EC numbers: 2.7.1.199 (protein-N(pi)-phosphohistidine--D-glucose phosphotransferase)
Source identifiers: SABIO-RK 9781
MetaNetX MNXR191821
